Complex: SCRIB-LGL2 complex
Species: Homo sapiens
Database: CORUM
Description: Analyses done to localize the association of the proteins showed that exogenously expressed Scrib and Lgl2 can interact in either location (at the membrane and in the cytosol).
Functions: cytoplasm; plasma membrane; axis specification; anisotropic cell growth
Cell line: MDCK cells, HEK 293 cells
Purification: coimmunoprecipitation; cosedimentation through density gradient; blue native page
Reference: PMID 16791850

Subunits (2):
- LLGL2 (LLGL scribble cell polarity complex component 2): LLGL scribble cell polarity complex component 2
- SCRIB (scribble planar cell polarity protein): Protein scribble homolog
